NIPBL role in DNA damage - Cornelia de Lange syndrome
Organism: Homo sapiens. WikiPathways WP5119.
Classified as: Cornelia de Lange syndrome; disease pathway

Recruitment of cohesin subunit NIPBL after DNA damage.

Interactions:
- MDC1 binds Histone H2AX (PMID 21784059)
- RNF168 leads to NIPBL (PMID 28167679)
- RNF8 leads to NIPBL (PMID 28167679)
- ATM leads to NIPBL (PMID 28167679)
- ATR leads to NIPBL (PMID 28167679)
- CBX3 binds NIPBL (PMID 28167679)

Genes and proteins (8): CBX3, NIPBL, ATM, ATR, H2AX, RNF8, RNF168, MDC1

Diagram labels: NIPBL role in DNA damage; ICL; DSB; Legend; Interstrand cross link; Double strand break
References:
- Oka Y et al. (2011) Recruitment of the cohesin loading factor NIPBL to DNA double-strand breaks depends on MDC1, RNF168 and HP1γ in human cells. Biochem Biophys Res Commun. PMID 21784059
- Bot C et al. (2017) Independent mechanisms recruit the cohesin loader protein NIPBL to sites of DNA damage. J Cell Sci. PMID 28167679